Organism: Homo sapiens
Source: DisGeNet, disease

Members (3):
1. AKR1C3, AR, TRIM24

Category: Prostatic Cancer, Castration-Resistant